AZD 8931
Homo sapiens, Comparative Toxicogenomics Database, MeSH C548875

Interactions in context:
- AZD 8931 inhibits the reaction [[Smoke results in increased abundance of Particulate Matter] which results in increased expression of MUC5AC mRNA] (PMID 31944254)
- [AZD 8931 co-treated with AST 1306] inhibits the reaction [[Air Pollutants results in increased abundance of Particulate Matter] which results in increased expression of and results in increased phosphorylation of RAF1 protein] (PMID 36442402)
